ARNT-HLF complex

Organism: Homo sapiens

Subunits
Aryl hydrocarbon receptor nuclear translocator (ARNT, UniProt P27540). Required for activity of the Ah (dioxin) receptor. This protein is required for the ligand-binding subunit to translocate from the cytosol to the nucleus after ligand binding. The complex then initiates transcription of genes involved in the activation of PAH procarcinogens. The heterodimer with HIF1A or EPAS1/HIF2A functions as a transcriptional regulator of the adaptive response to hypoxia.
Hepatic leukemia factor (HLF, UniProt Q16534)